# Uscharidin
KEGG compound C08883

Properties:
Formula: C29H38O9
Exact mass: 530.2516
Mol weight: 530.61

Classification:
Lipids > ST  Sterol lipids > ST01 Sterols > ST0112 Cardanolides and derivatives
Phytochemical compounds > Terpenoids > Steroids > Cardanolide
Glycosides > O-glycosides > Cardiac glycosides

Cross-references:
CAS: 24321-47-9
PubChem: 11076
LIPIDMAPS: LMST01120054
KNApSAcK: C00003640
NIKKAJI: J31.873F
